Pathway: peptidoglycan biosynthesis
Organism: Borrelia duttonii (strain Ly)

Class: Cell wall biogenesis

Member: D-alanine--D-alanine ligase, gene ddl (BDU_198), UniProt B5RL25, EC 6.3.2.4
  2 D-alanine + ATP = D-alanyl-D-alanine + ADP + phosphate + H(+) [RHEA:11224]
  Cofactors: Mg(2+), Mn(2+)
  Location: Cytoplasm
  Evidence for the pathway: by sequence model
Member: Phospho-N-acetylmuramoyl-pentapeptide-transferase, gene mraY (BDU_306), UniProt B5RLC9, EC 2.7.8.13
  UDP-N-acetyl-alpha-D-muramoyl-L-alanyl-gamma-D-glutamyl-meso-2,6-diaminopimeloyl-D-alanyl-D-alanine + di-trans,octa-cis-undecaprenyl phosphate = di-trans,octa-cis-undecaprenyl diphospho-N-acetyl-alpha-D-muramoyl-L-alanyl-D-glutamyl-meso-2,6-diaminopimeloyl-D-alanyl-D-alanine + UMP [RHEA:28386]
  Cofactors: Mg(2+)
  Location: Cell inner membrane; Multi-pass membrane protein
  Evidence for the pathway: by sequence model
